An enzyme

Reaction:
  (S)-2-benzoylsuccinyl-CoA + CoA = benzoyl-CoA + succinyl-CoA

Reactions in KEGG:
  (S)-2-Benzoylsuccinyl-CoA + CoA <=> Benzoyl-CoA + Succinyl-CoA (R05587)

Substrates:
  (S)-2-benzoylsuccinyl-CoA; CoA

Products:
  benzoyl-CoA; succinyl-CoA

Pathways:
  Toluene degradation (map00623)

This enzyme is benzoylsuccinyl-CoA thiolase.
EC 2.3.1.310
Class: Transferases > Acyltransferases > Transferring groups other than aminoacyl groups
Systematic name: (S)-2-benzoylsuccinyl-CoA:CoA benzoyltransferase (benzoyl-CoA-forming)
Also called: bbsAB (gene names)

Comment:
  The enzyme, characterized from the bacteria Thauera aromatica and Geobacter metallireducens, participates in an anaerobic toluene degradation pathway.

Orthologs:
  benzoylsuccinyl-CoA thiolase BbsA subunit (bbsA, K07549)
  benzoylsuccinyl-CoA thiolase BbsB subunit (bbsB, K07550)

History:
  EC 2.3.1.310 created 2022

References:
  Leuthner B and Heider J. Anaerobic toluene catabolism of Thauera aromatica: the bbs operon codes for enzymes of beta oxidation of the intermediate benzylsuccinate. J Bacteriol 182:272-7 (2000) PMID:10629170
  Weidenweber S et al. Finis tolueni: a new type of thiolase with an integrated Zn-finger subunit catalyzes the final step of anaerobic toluene metabolism. FEBS J 289:5599-5616 (2022) PMID:35313080
